Regulated entity: CDCA5
Type: protein
Organism: Homo sapiens
Identifier: Q96FF9
Protein name: Sororin

Curated causal relations that act on it:
- ERK1/2 (protein family: MAPK3, MAPK1) up-regulates the activity of CDCA5 by phosphorylation at Ser79 (AVQSPRRsPRISFFL), Ser209 (DMTLPGIsPPPEKQK).
  Evidence (PMID 20551060; Homo sapiens, HeLa cell): Phosphorylation and activation of cell division cycle associated 5 by mitogen-activated protein kinase play a crucial role in human lung carcinogenesis. Our data suggest that transactivation of CDCA5 and its phosphorylation at Ser209 by ERK play an important role in lung cancer proliferation, and that the selective suppression of the ERK-CDCA5 pathway could be a promising strategy for cancer therapy.
- YAP/TAZ (protein family) increases the expression of CDCA5 by transcriptional regulation (indirect).
  Evidence (PMID 30224758): By gene expression, exogenous YAP turns on its targets, but not in cells treated with JQ1 or depleted of BET-proteins (Fig. 3b and Supplementary Fig. 3e), indicating that BRD4 operates downstream of YAP/TAZ.
- YAP1 (Transcriptional coactivator YAP1) increases the expression of CDCA5 by transcriptional regulation (indirect).
  Evidence (PMID 30224758; MCF-10A cell): By gene expression, exogenous YAP turns on its targets, but not in cells treated with JQ1 or depleted of BET-proteins (Fig. 3b and Supplementary Fig. 3e), indicating that BRD4 operates downstream of YAP/TAZ.
- AURKB (Aurora kinase B) down-regulates the activity of CDCA5 by phosphorylation at Ser83 (PRRSPRIsFFLEKEN), Thr151 (RSYSRLEtLGSASTS), Ser139 (DARDLEMsKKVRRSY), Ser164 (TSTPGRRsCFGFEGL), Ser33 (LRRSQRKsGSELPSI), Ser126 (NPEAESSsKEGELDA).
  Evidence (PMID 23901111; in vitro): Here we show that the mitotic kinases Aurora B and Cyclin-dependent kinase 1 (Cdk1) destabilize interactions between Sororin and the cohesin subunit precocious dissociation of sisters protein 5 (Pds5) by phosphorylating Sororin, leading to release of acetylated cohesin from chromosome arms and loss of cohesion.
- CDK1 (Cyclin-dependent kinase 1) down-regulates the activity of CDCA5 by phosphorylation at Ser126 (NPEAESSsKEGELDA), Ser164 (TSTPGRRsCFGFEGL), Ser83 (PRRSPRIsFFLEKEN), Ser139 (DARDLEMsKKVRRSY), Ser33 (LRRSQRKsGSELPSI), Thr151 (RSYSRLEtLGSASTS).
  Evidence (PMID 23901111; in vitro): Here we show that the mitotic kinases Aurora B and Cyclin-dependent kinase 1 (Cdk1) destabilize interactions between Sororin and the cohesin subunit precocious dissociation of sisters protein 5 (Pds5) by phosphorylating Sororin, leading to release of acetylated cohesin from chromosome arms and loss of cohesion.
- PLK1 (Serine/threonine-protein kinase PLK1) down-regulates the activity of CDCA5 by phosphorylation at Thr151 (RSYSRLEtLGSASTS).
  Evidence (PMID 23901111; in vitro): Here we show that the mitotic kinases Aurora B and Cyclin-dependent kinase 1 (Cdk1) destabilize interactions between Sororin and the cohesin subunit precocious dissociation of sisters protein 5 (Pds5) by phosphorylating Sororin, leading to release of acetylated cohesin from chromosome arms and loss of cohesion.